Sar1 (Dmel) Annoton
GO-CAM causal activity model. Organism: Drosophila melanogaster.
Gene products: Sar1

Activities:
1. GTPase activity, enabled by Sar1 [sequence similarity: FB:FBrf0255270, GO_REF:0000024]
   occurs in: endoplasmic reticulum exit site [PMID 18614796]
   part of: COPII vesicle coat assembly [PMID 18614796]